Diacylglycerol kinases in immune cell function and self-tolerance
Diacylglycerol kinases in immune cell function and self-tolerance. Xiao-Ping Zhong, et al. Immunol Rev. ;224:249-264. PMC3342643, F3

Following TCR engagement, a critical event is the activation of PLCγ following the orchestrated action of proximal tyrosine kinases and adaptor molecules. Activated PLCγ1 generates IP3 and DAG, leading to the activation of the Ca++-calcineurin-NFAT pathway, the RasGPR1-Ras-Erk1/2-AP1 pathway, the PKCθ-Carma1/Bcl10-NFκB pathway, and PKD. NFAT alone can induce T cell anergy by increasing expression of anergy promoting molecules including DGKα. This pathway, in concert with DAG-mediated pathways, leads to T cell activation. CD28 strengthens TCR signaling to promote PI3K activation and downregulates DGKα and ζ expression. DGKs convert DAG to PA and may inhibit DAG-mediated signaling.

Possible Homo sapiens genes, matched automatically to the figure's text: CD28, PLCG1, RASGRP1, BCL10
